Target: ORAI1
Organism: Homo sapiens
Identifier: Q96D31
Protein name: Calcium release-activated calcium channel protein 1

Regulation collected from pathway and interaction resources:
- STIM1 (Stromal interaction molecule 1) activates ORAI1 [BioGRID, HINT, IntAct, KEGG-MEDICUS, Lit-BM-17, SPIKE, Wang; PMID 22446186, 35439114, 19249086, 19706554, 20418871, 21876174, 22451904, 22464749, 24351972, 24954132, 24996186, 30481768, 21427704]
- PRKCB (Protein kinase C beta type) inhibits ORAI1 [PhosphoSite, REACH, SIGNOR, iPTMnet; PMID 20534587, 23144458, 23052215, 23454861, 23890116]
- PRKACA (cAMP-dependent protein kinase catalytic subunit alpha) activates ORAI1 [KEGG, PhosphoSite; PMID 26269433, 31036819, 31652779]
- Signalling regulators without a cited paper, each activates ORAI1: ITPR1 [Cui2007, Wang]; STIM2 [KEGG-MEDICUS]
- Signalling regulators without a cited paper, each acts on ORAI1: PRKG1 [PhosphoSite, iPTMnet]
- Phosphorylation at Ser27 by PRKCB [PhosphoSite, REACH, SIGNOR; PMID 20534587, 23052215, 23890116]
- Phosphorylation at Ser30 by PRKCB [PhosphoSite, REACH, SIGNOR; PMID 20534587, 23454861, 23890116]
- Phosphorylation at Ser34 by PRKACA [PhosphoSite]; PRKG1 [PhosphoSite]
- Binding partners, no direction known: ORAI1 [DIP, HINT, IntAct, Lit-BM-17; PMID 18757751, 20018736, 20194792, 19249086, 24351972, 24996186]; ORAI3 [DIP, HINT, IntAct, Lit-BM-17; PMID 19887627, 24954132]; TRPC6 [HPRD, TRIP; PMID 17360584, 19260825]

Intercellular roles and location: intracellular, ion channel, plasma membrane, receptor, transmembrane, transporter